MNXR135462: oligo-1,6-glucosidase

Reaction: 2 D-glucose (MNXM1364061) = H2O (WATER)
Not balanced or not checked.
EC numbers: 3.2.1.10 (oligo-1,6-glucosidase); 3.2.1.20 (alpha-glucosidase); 3.2.1.28 (alpha,alpha-trehalase); 3.2.1.74 (glucan 1,4-beta-glucosidase)

The same reaction in each source database:
- ModelSEED rxn07034: H2O = 2 D-Glucose
